Fatty Acids, Nonesterified
Bos taurus, Comparative Toxicogenomics Database, MeSH D005230

Fatty Acids, Nonesterified results in increased expression of mRNA:
- BAX, DGAT1, FASN, SCD1 (PMID 36573646)

Fatty Acids, Nonesterified results in decreased phosphorylation of protein:
- ACACA, PRKAA1, PRKAA2 (PMID 36573646)

Fatty Acids, Nonesterified results in decreased expression of protein:
- PPARA, PPARGC1A (PMID 36573646)
- LAMP1 (PMID 37709032)

Fatty Acids, Nonesterified results in decreased expression of mRNA:
- BCL2 (PMID 36573646)
- LAMP1 (PMID 37709032)

Fatty Acids, Nonesterified results in increased expression of protein:
- CYCS, SREBF1 (PMID 36573646)

Fatty Acids, Nonesterified results in increased cleavage of protein:
- CASP3 (PMID 36573646)

Fatty Acids, Nonesterified results in decreased activity of protein:
- CAT (PMID 37709032)

Fatty Acids, Nonesterified affects the phosphorylation of protein:
- STK11 (PMID 36573646)

Interactions in context:
- dorsomorphin inhibits the reaction [nuciferine inhibits the reaction [Fatty Acids, Nonesterified results in decreased phosphorylation of ACACA protein]] (PMID 36573646)
- nuciferine inhibits the reaction [Fatty Acids, Nonesterified results in decreased phosphorylation of ACACA protein] (PMID 36573646)
- STK11 protein promotes the reaction [nuciferine inhibits the reaction [Fatty Acids, Nonesterified results in decreased phosphorylation of ACACA protein]] (PMID 36573646)
- dorsomorphin inhibits the reaction [nuciferine inhibits the reaction [Fatty Acids, Nonesterified results in increased expression of BAX mRNA]] (PMID 36573646)
- nuciferine inhibits the reaction [Fatty Acids, Nonesterified results in increased expression of BAX mRNA] (PMID 36573646)
- dorsomorphin inhibits the reaction [nuciferine inhibits the reaction [Fatty Acids, Nonesterified results in decreased expression of BCL2 mRNA]] (PMID 36573646)
- nuciferine inhibits the reaction [Fatty Acids, Nonesterified results in decreased expression of BCL2 mRNA] (PMID 36573646)
- dorsomorphin inhibits the reaction [nuciferine inhibits the reaction [Fatty Acids, Nonesterified results in increased cleavage of CASP3 protein]] (PMID 36573646)
- nuciferine inhibits the reaction [Fatty Acids, Nonesterified results in increased cleavage of CASP3 protein] (PMID 36573646)
- STK11 protein promotes the reaction [nuciferine inhibits the reaction [Fatty Acids, Nonesterified results in increased cleavage of CASP3 protein]] (PMID 36573646)
- nuciferine inhibits the reaction [Fatty Acids, Nonesterified results in decreased activity of CAT protein] (PMID 37709032)
- TFEB affects the reaction [nuciferine inhibits the reaction [Fatty Acids, Nonesterified results in decreased activity of CAT protein]] (PMID 37709032)
- dorsomorphin inhibits the reaction [nuciferine inhibits the reaction [Fatty Acids, Nonesterified results in increased expression of CYCS protein]] (PMID 36573646)
- nuciferine inhibits the reaction [Fatty Acids, Nonesterified results in increased expression of CYCS protein] (PMID 36573646)
- STK11 protein promotes the reaction [nuciferine inhibits the reaction [Fatty Acids, Nonesterified results in increased expression of CYCS protein]] (PMID 36573646)
- dorsomorphin inhibits the reaction [nuciferine inhibits the reaction [Fatty Acids, Nonesterified results in increased expression of DGAT1 mRNA]] (PMID 36573646)
- nuciferine inhibits the reaction [Fatty Acids, Nonesterified results in increased expression of DGAT1 mRNA] (PMID 36573646)
- dorsomorphin inhibits the reaction [nuciferine inhibits the reaction [Fatty Acids, Nonesterified results in increased expression of FASN mRNA]] (PMID 36573646)
- nuciferine inhibits the reaction [Fatty Acids, Nonesterified results in increased expression of FASN mRNA] (PMID 36573646)
- nuciferine inhibits the reaction [Fatty Acids, Nonesterified results in decreased expression of LAMP1 mRNA] (PMID 37709032)
- nuciferine inhibits the reaction [Fatty Acids, Nonesterified results in decreased expression of LAMP1 protein] (PMID 37709032)
- TFEB affects the reaction [nuciferine inhibits the reaction [Fatty Acids, Nonesterified results in decreased expression of LAMP1 mRNA]] (PMID 37709032)
- TFEB affects the reaction [nuciferine inhibits the reaction [Fatty Acids, Nonesterified results in decreased expression of LAMP1 protein]] (PMID 37709032)
- dorsomorphin inhibits the reaction [nuciferine inhibits the reaction [Fatty Acids, Nonesterified results in decreased expression of PPARA protein]] (PMID 36573646)
- nuciferine inhibits the reaction [Fatty Acids, Nonesterified results in decreased expression of PPARA protein] (PMID 36573646)
- STK11 protein promotes the reaction [nuciferine inhibits the reaction [Fatty Acids, Nonesterified results in decreased expression of PPARA protein]] (PMID 36573646)
- dorsomorphin inhibits the reaction [nuciferine inhibits the reaction [Fatty Acids, Nonesterified results in decreased expression of PPARGC1A protein]] (PMID 36573646)
- nuciferine inhibits the reaction [Fatty Acids, Nonesterified results in decreased expression of PPARGC1A protein] (PMID 36573646, 37709032)
- STK11 protein promotes the reaction [nuciferine inhibits the reaction [Fatty Acids, Nonesterified results in decreased expression of PPARGC1A protein]] (PMID 36573646)
- TFEB affects the reaction [nuciferine inhibits the reaction [Fatty Acids, Nonesterified results in decreased expression of PPARGC1A protein]] (PMID 37709032)
- nuciferine inhibits the reaction [Fatty Acids, Nonesterified results in decreased phosphorylation of PRKAA1 protein] (PMID 36573646)
- STK11 protein promotes the reaction [nuciferine inhibits the reaction [Fatty Acids, Nonesterified results in decreased phosphorylation of PRKAA1 protein]] (PMID 36573646)
- nuciferine inhibits the reaction [Fatty Acids, Nonesterified results in decreased phosphorylation of PRKAA2 protein] (PMID 36573646)
- STK11 protein promotes the reaction [nuciferine inhibits the reaction [Fatty Acids, Nonesterified results in decreased phosphorylation of PRKAA2 protein]] (PMID 36573646)
- dorsomorphin inhibits the reaction [nuciferine inhibits the reaction [Fatty Acids, Nonesterified results in increased expression of SCD1 mRNA]] (PMID 36573646)
- nuciferine inhibits the reaction [Fatty Acids, Nonesterified results in increased expression of SCD1 mRNA] (PMID 36573646)
- dorsomorphin inhibits the reaction [nuciferine inhibits the reaction [Fatty Acids, Nonesterified results in increased expression of SREBF1 protein]] (PMID 36573646)
- nuciferine inhibits the reaction [Fatty Acids, Nonesterified results in increased expression of SREBF1 protein] (PMID 36573646)
- STK11 protein promotes the reaction [nuciferine inhibits the reaction [Fatty Acids, Nonesterified results in increased expression of SREBF1 protein]] (PMID 36573646)
- nuciferine inhibits the reaction [Fatty Acids, Nonesterified affects the phosphorylation of STK11 protein] (PMID 36573646)
- Fatty Acids, Nonesterified results in decreased expression of and results in increased phosphorylation of TFEB protein (PMID 37709032)
- nuciferine inhibits the reaction [Fatty Acids, Nonesterified results in decreased expression of and results in increased phosphorylation of TFEB protein] (PMID 37709032)

Effects on cell and tissue processes:
- [Fatty Acids, Nonesterified affects cellular response to oxidative stress] which results in increased abundance of Hydrogen Peroxide, in Hepatocytes, Cells, Cultured (PMID 37709032)
- [Fatty Acids, Nonesterified affects cellular response to oxidative stress] which results in increased abundance of Malondialdehyde, in Hepatocytes, Cells, Cultured (PMID 37709032)
- nuciferine inhibits the reaction [[Fatty Acids, Nonesterified affects cellular response to oxidative stress] which results in increased abundance of Hydrogen Peroxide], in Hepatocytes, Cells, Cultured (PMID 37709032)
- nuciferine inhibits the reaction [[Fatty Acids, Nonesterified affects cellular response to oxidative stress] which results in increased abundance of Malondialdehyde], in Hepatocytes, Cells, Cultured (PMID 37709032)
- TFEB affects the reaction [nuciferine inhibits the reaction [[Fatty Acids, Nonesterified affects cellular response to oxidative stress] which results in increased abundance of Hydrogen Peroxide]], in Hepatocytes, Cells, Cultured (PMID 37709032)
- TFEB affects the reaction [nuciferine inhibits the reaction [[Fatty Acids, Nonesterified affects cellular response to oxidative stress] which results in increased abundance of Malondialdehyde]], in Hepatocytes, Cells, Cultured (PMID 37709032)
- [Zilpaterol affects fatty acid homeostasis] which results in increased abundance of Fatty Acids, Nonesterified, in Serum (PMID 24987078)
- dorsomorphin inhibits the reaction [nuciferine inhibits the reaction [Fatty Acids, Nonesterified results in increased lipid droplet formation]], in Breast, Mammary Glands, Animal, Epithelial Cells (PMID 36573646)
- Fatty Acids, Nonesterified results in increased lipid droplet formation, in Breast, Mammary Glands, Animal, Epithelial Cells (PMID 36573646)
- nuciferine inhibits the reaction [Fatty Acids, Nonesterified results in increased lipid droplet formation], in Breast, Mammary Glands, Animal, Epithelial Cells (PMID 36573646)
- dorsomorphin inhibits the reaction [nuciferine inhibits the reaction [Fatty Acids, Nonesterified results in increased negative regulation of cell migration]], in Breast, Mammary Glands, Animal, Epithelial Cells (PMID 36573646)
- Fatty Acids, Nonesterified results in increased negative regulation of cell migration, in Breast, Mammary Glands, Animal, Epithelial Cells (PMID 36573646)
- nuciferine inhibits the reaction [Fatty Acids, Nonesterified results in increased negative regulation of cell migration], in Breast, Mammary Glands, Animal, Epithelial Cells (PMID 36573646)
- STK11 protein promotes the reaction [nuciferine inhibits the reaction [Fatty Acids, Nonesterified results in increased negative regulation of cell migration]], in Breast, Mammary Glands, Animal, Epithelial Cells (PMID 36573646)
- Fatty Acids, Nonesterified results in increased negative regulation of glutathione peroxidase activity, in Hepatocytes, Cells, Cultured (PMID 37709032)
- nuciferine inhibits the reaction [Fatty Acids, Nonesterified results in increased negative regulation of glutathione peroxidase activity], in Hepatocytes, Cells, Cultured (PMID 37709032)
- TFEB affects the reaction [nuciferine inhibits the reaction [Fatty Acids, Nonesterified results in increased negative regulation of glutathione peroxidase activity]], in Hepatocytes, Cells, Cultured (PMID 37709032)
- dorsomorphin inhibits the reaction [nuciferine inhibits the reaction [Fatty Acids, Nonesterified results in increased positive regulation of apoptotic process]], in Breast, Mammary Glands, Animal, Epithelial Cells (PMID 36573646)
- Fatty Acids, Nonesterified results in increased positive regulation of apoptotic process, in Breast, Mammary Glands, Animal, Epithelial Cells (PMID 36573646)
- nuciferine inhibits the reaction [Fatty Acids, Nonesterified results in increased positive regulation of apoptotic process], in Breast, Mammary Glands, Animal, Epithelial Cells (PMID 36573646)
- STK11 protein promotes the reaction [nuciferine inhibits the reaction [Fatty Acids, Nonesterified results in increased positive regulation of apoptotic process]], in Breast, Mammary Glands, Animal, Epithelial Cells (PMID 36573646)
- dorsomorphin inhibits the reaction [nuciferine inhibits the reaction [Fatty Acids, Nonesterified results in increased positive regulation of triglyceride biosynthetic process]], in Breast, Mammary Glands, Animal, Epithelial Cells (PMID 36573646)
- Fatty Acids, Nonesterified results in increased positive regulation of triglyceride biosynthetic process, in Breast, Mammary Glands, Animal, Epithelial Cells (PMID 36573646)
- nuciferine inhibits the reaction [Fatty Acids, Nonesterified results in increased positive regulation of triglyceride biosynthetic process], in Breast, Mammary Glands, Animal, Epithelial Cells (PMID 36573646)
- STK11 protein promotes the reaction [nuciferine inhibits the reaction [Fatty Acids, Nonesterified results in increased positive regulation of triglyceride biosynthetic process]], in Breast, Mammary Glands, Animal, Epithelial Cells (PMID 36573646)
- Fatty Acids, Nonesterified results in increased regulation of lipid metabolic process, in Breast, Mammary Glands, Animal, Epithelial Cells (PMID 36573646)
- [Fatty Acids, Nonesterified affects urea metabolic process] which results in decreased abundance of Urea, in Hepatocytes, Cells, Cultured (PMID 37709032)
- nuciferine inhibits the reaction [[Fatty Acids, Nonesterified affects urea metabolic process] which results in decreased abundance of Urea], in Hepatocytes, Cells, Cultured (PMID 37709032)
- TFEB affects the reaction [nuciferine inhibits the reaction [[Fatty Acids, Nonesterified affects urea metabolic process] which results in decreased abundance of Urea]], in Hepatocytes, Cells, Cultured (PMID 37709032)
